superpathway of C28 brassinosteroid biosynthesis (part 1 of 2)

Organism: Arabidopsis thaliana
Source: AraCyc PMN 17

Reaction steps (part 1 of 2):
1. teasterone + a reduced [NADPH-hemoprotein reductase] + dioxygen => 7-oxateasterone + an oxidized [NADPH-hemoprotein reductase] + H2O (EC 1.14.14.180; RXN-11537)
   enzyme: 7-oxateasterone synthase, encoded by CYP85A2 (AT3G30180); evidence: PMID 12529536, 18685225. Note: CYP85A2 is a multi-functional enzyme. First it was found to be a brassinosteroid C-6 oxidase [PMID 12529536]. Using a yeast transformation system, CYP85A2 was found to catalyze multiple steps in brassinosteroid biosynthesis, specifically C-6 oxidation of 6-deoxoteasterone to teasterone, 3-dehydro-6-deoxoteasterone to 3-dehydroteasterone, 6-deoxotyphasterol to typhasterol, and 6-deoxocastasterone to castasterone. CYP85A2 is a stronger C-6 oxidase than its homolog CYP85A1. In addition to be a brassinosteroid C-6 oxidase, CYP85A2 was shown to be a brassinolide synthase catalyzing the last lactonization step in brassinosteroid biosynthesis [PMID 16024588, 15710611]. In a most recent publication [PMID 18685225], CYP85A2 was found to be able to convert teasterone and typhasterol to 7-ox-teasterone and 7-ox-typhasterol respectively. It indicated that CYP85A2 also catalyzes lactonization reactions of teasterone and typhasterol. Both 7-ox-teasterone and 7-ox-typhasterol were detected in Arabidopsis and were found more active than teasterone and typhasterol on stimulating hypocotyl elongation.
2. 7-oxateasterone => 7-oxatyphasterol (RXN-11539)
   no enzyme is linked to this step in the database
3. typhasterol + a reduced [NADPH-hemoprotein reductase] + dioxygen => 7-oxatyphasterol + an oxidized [NADPH-hemoprotein reductase] + H2O (EC 1.14.14.180; RXN-11538)
   enzyme: 7-oxatyphasterol synthase, encoded by CYP85A2 (AT3G30180); evidence: PMID 12529536, 18685225. Note: CYP85A2 is a multi-functional enzyme. First it was found to be a brassinosteroid C-6 oxidase [PMID 12529536]. Using a yeast transformation system, CYP85A2 was found to catalyze multiple steps in brassinosteroid biosynthesis, specifically C-6 oxidation of 6-deoxoteasterone to teasterone, 3-dehydro-6-deoxoteasterone to 3-dehydroteasterone, 6-deoxotyphasterol to typhasterol, and 6-deoxocastasterone to castasterone. CYP85A2 is a stronger C-6 oxidase than its homolog CYP85A1. In addition to be a brassinosteroid C-6 oxidase, CYP85A2 was shown to be a brassinolide synthase catalyzing the last lactonization step in brassinosteroid biosynthesis [PMID 16024588, 15710611]. In a most recent publication [PMID 18685225], CYP85A2 was found to be able to convert teasterone and typhasterol to 7-ox-teasterone and 7-ox-typhasterol respectively. It indicated that CYP85A2 also catalyzes lactonization reactions of teasterone and typhasterol. Both 7-ox-teasterone and 7-ox-typhasterol were detected in Arabidopsis and were found more active than teasterone and typhasterol on stimulating hypocotyl elongation.
[brassinolide biosynthesis II]
4. campesterol => campest-4-en-3β-ol (EC 5.3.3.1; RXN-709)
   enzyme: Δ5-3-ketosteroid isomerase, gene not recorded
   enzyme: Δ5-Δ4-isomerase, gene not recorded; evidence: PMID 10398719, 10550629. Note: Enzymes that catalyze the conversion from 3β-hydroxyl-Δ5,6-steroids to 3-oxo-Δ4,5-steroids have been reported in bacteria and mammals. In bacteria, 3β-hydroxysteroid dehydrogenase and Δ5,6-Δ4,5-isomerase exist as two separate proteins. In mammals, however, both enzymatic activities appear to reside within a single Δ5-3βHSD protein (3β-hydroxysteroid dehydrogenase/Δ5-Δ4-isomerase) [PMID 2243100, 1944309, 2050270]. In plants, campest-4-en-3β-ol has been identified as a metabolite of campesterol in det2 mutant plants as well as detected as an endogenous sterol in Arabidopsis and C.roseus [PMID 10398719]. Moreover the same study showed that campest-4-en-3β-ol was readily converted into campest-4-en-3-one. This suggests that, in plants, the conversion of campesterol into campest-4-en-3-one occurs via a first step of isomerization of Δ5,6 to Δ4,5 (Δ5,6-Δ4,5-isomerase) followed by the dehydrogenation of the 3β-hydroxy-Δ5,6 intermediate (3β-hydroxysteroid dehydrogenase). Important note: it has also been postulated that in plants this conversion may also be catalyzed by a single Δ5-3βHSD as is the case in mammals. Several proteins homologous to the mammalian Δ5-3βHSD have been identified in plants [PMID 10550629]. A Δ5-3βHSD from Digitalis lanata was shown to have 3β-hydroxysteroid dehydrogenase activity (studied from the conversion of pregnenolone into isoprogesterone) but maybe lacking the isomerase activity [PMID 10550629]. At the time of this review this enzyme has not been purified.
5. campest-4-en-3β-ol + NAD+ => campest-4-en-3-one + NADH + H+ (EC 1.1.1.357; RXN-710)
   enzyme: 3β-hydroxylsteroid dehydrogenase, gene not recorded; evidence: PMID 15286289
   enzyme: 3β-hydroxysteroid dehydrogenase, gene not recorded; evidence: PMID 10398719, 10550629. Note: Enzymes that catalyze the conversion from 3β-hydroxyl-Δ5,6-steroids to 3-oxo-Δ4,5-steroids have been reported in bacteria and mammals. In bacteria, 3β-hydroxysteroid dehydrogenase and Δ5,6-Δ4,5-isomerase exist as two separate proteins. In mammals, however, both enzymatic activities appear to reside within a single Δ5-3βHSD protein (3β-hydroxysteroid dehydrogenase/Δ5-Δ4-isomerase) [PMID 2243100, 1944309, 2050270]. In plants, campest-4-en-3β-ol has been identified as a metabolite of campesterol in det2 mutant plants as well as detected as an endogenous sterol in Arabidopsis and C.roseus [PMID 10398719]. Moreover the same study showed that campest-4-en-3β-ol was readily converted into campest-4-en-3-one. This suggests that, in plants, the conversion of campesterol into campest-4-en-3-one occurs via a first step of isomerization of Δ5,6 to Δ4,5 (Δ5,6-Δ4,5-isomerase) followed by the dehydrogenation of the 3β-hydroxy-Δ5,6 intermediate (3β-hydroxysteroid dehydrogenase). Important note: it has also been postulated that in plants this conversion may also be catalyzed by a single Δ5-3βHSD as is the case in mammals. Several proteins homologous to the mammalian Δ5-3βHSD have been identified in plants [PMID 10550629]. A Δ5-3βHSD from Digitalis lanata was shown to have 3β-hydroxysteroid dehydrogenase activity (studied from the conversion of pregnenolone into isoprogesterone) but maybe lacking the isomerase activity [PMID 10550629]. At the time of this review no enzyme catalyzing this reaction has been purified.
6. H+ + campest-4-en-3-one + NADPH => (5α)-campestan-3-one + NADP+ (EC 1.3.1.22; RXN-711)
   enzyme: campest-4-en-3-one,NADPH:steroid 5α-reductase, encoded by DET2 (AT2G38050); evidence: PMID 12324600, 10398719. Note: The DET2 [PMID 12324600] enzyme plays a role in brassinosteroid biosynthesis [PMID 10398719].
   enzyme: (24R)-24-methylcholest-4-en-3-one 5α-reductase, encoded by DET2 (AT2G38050); evidence: PMID 12324600, 10398719. Note: The DET2 [PMID 12324600] enzyme plays a role in brassinosteroid biosynthesis [PMID 10398719].
7. (5α)-campestan-3-one + a reduced electron acceptor => campestanol + an oxidized electron acceptor (EC 1.1; RXN-712)
   no enzyme is linked to this step in the database
8. campestanol + dioxygen + a reduced [NADPH-hemoprotein reductase] => 6-deoxocathasterone + H2O + an oxidized [NADPH-hemoprotein reductase] (EC 1.14.14.178; RXN-773)
   enzyme: campestanol 22α-hydroxylase, encoded by CYP90B1 (AT3G50660); evidence: PMID 16460510, 11489171, 11319239, 12350224. Note: In Arabidopsis DWF4 encodes a cytochrome P450 monooxygenases described as a steroid 22α hydroxylase [PMID 11489171]. The phenotype of Arabidopsis dwf4 mutant plants, shown to accumulate 22α-hydroxylated precursors, is rescued by feeding of 22α-hydroxylated brassinosteroids to the mutant plants. Similarly, the ectopic overexpression of the DWF4 cDNA [PMID 11489171] increases the levels of 22α-hydroxylated brassinosteroids. Brassinazole, a triazole-type brassinosteroid biosynthesis inhibitor inducing dwarfism in various plant species, was shown to inhibit hydroxylation of brassinosteroids at position C-22 by binding the DWF4 protein. Key notes on the enzyme: Addition of brassinazole to the E.coli-expressed recombinant DWF4 protein induced a type II absorbance shift of the heme Soret band from 416 to 421 nm, indicating that the triazole group of brassinazole directly coordinates with the heme iron of DWF4. The dissociation constant Kd for brassinazole is 1.05 μM [PMID 11319239]. Similarly, the triazole-type fungicide triadimefon was shown to induce a brassinosteroid-deficient phenotype and to bind the DWF4 protein (Kd=2.5 μM) [PMID 12350224]. In both experiments, the recombinant DWF4 proteins was unable to catalyze the conversion of campesterol to its hydroxylated form. The lack of electron-transport system (NADPH-cytochrome P450 reductase, cytochrome b5, NADH- cytochrome b5 reductase) in E.coli was postulated to be the cause of this observation [PMID 12350224, 11319239]. In a recent report, however, the gene was reported to have been expressed in E. coli from which it was partially purified [PMID 16460510]. The recombinant protein was able to catalyze the hydroxylation of a variety of C27, C28 and C29 sterols: cholesterol (C27) was the best substrate, followed by campesterol (C28), while sitosterol (C29) was a poor substrate [PMID 16460510].
9. 6-deoxocathasterone + dioxygen + a reduced [NADPH-hemoprotein reductase] => 6-deoxoteasterone + H2O + an oxidized [NADPH-hemoprotein reductase] (EC 1.14.14.147; RXN-774)
   enzyme: 3-epi-6-deoxocathasterone 23-monooxygenase, encoded by CYP90D1 (AT3G13730); evidence: PMID 17138693. Note: CYP90C1 and CYP90D1 were found to be brassinosteroid (BR) C-23 hydroxylases involved in BR biosynthesis. They are functional redundant. Double mutants displayed the characteristic BR-deficient dwarf phenotype which was not seen in neither of the single mutants. CYP90C1 and CYP90D1 were expressed in insect cells, respectively. The recombinant proteins in the microsomal fractions were assayed for substrate specificities and enzyme activities. CYP90C1 and 90D1 exhibited similar enzyme kinetics in the in vitro assays. Both enzymes had much higher activities with substrates 3-epi-6-deoxocathasterone, (22S,24R)-22-hydroxy-5alpha-ergostan-3-one, and (22S,24R)-22-hydroxyergost-4-en-3-one. On the other hand, (22S)-22-hydroxycampesterol and 6-deoxocathasterone were poor substrates. Between the two enzymes, CYP90D1 had lower substrate Kms and higher enzyme efficiencies as measured by Kcat/Km.
   enzyme: 3-epi-6-deoxocathasterone 23-monooxygenase, encoded by CYP90C1 (AT4G36380); evidence: PMID 17138693, 15703058. Note: Two Arabidopsis mutant lines (null alleles) rot3-1 and rot3-4 could only be rescued by exogenous application of castasterone or brassinolide. Moreover, these lines accumulate two brassinolide intermediates: typhasterol and 6-deoxotyphasterol [PMID 15703058]. It was therefore postulated that the product of this gene is likely to be involved in the conversion of TY to CS and 6-deoxo-TY to 6-deoxo-CS. CYP90C1 and CYP90D1 were later found to be brassinosteroid (BR) C-23 hydroxylases involved in BR biosynthesis [PMID 17138693]. They are functional redundant. Double mutants displayed the characteristic BR-deficient dwarf phenotype which was not seen in neither of the single mutants. CYP90C1 and CYP90D1 were expressed in insect cells, respectively. The recombinant proteins in the microsomal fractions were assayed for substrate specificities and enzyme activities. CYP90C1 and 90D1 exhibited similar enzyme kinetics in the in vitro assays. Both enzymes had much higher activities with substrates 3-epi-6-deoxocathasterone, (22S,24R)-22-hydroxy-5alpha-ergostan-3-one, and (22S,24R)-22-hydroxyergost-4-en-3-one. On the other hand, (22S)-22-hydroxycampesterol and 6-deoxocathasterone were poor substrates. Between the two enzymes, CYP90D1 had lower substrate Kms and higher enzyme efficiencies as measured by Kcat/Km.
   enzyme: 6-deoxocathasterone hydroxylase, encoded by CYP90A1 (AT5G05690); evidence: PMID 8612270
10. 6-deoxoteasterone + dioxygen + a reduced [NADPH-hemoprotein reductase] => 3-dehydro-6-deoxoteasterone + H2O + an oxidized [NADPH-hemoprotein reductase] (EC 1.14.19.79; RXN-775)
   enzyme: 3beta,22alpha-dihydroxysteroid 3-dehydrogenase, encoded by CYP90A1 (AT5G05690); evidence: PMID 8612270
11. campesterol + dioxygen + a reduced [NADPH-hemoprotein reductase] => (22S)-22-hydroxycampesterol + H2O + an oxidized [NADPH-hemoprotein reductase] (EC 1.14.14.178; RXN-4225)
   enzyme: campesterol 22α-hydroxylase, encoded by CYP90B1 (AT3G50660); evidence: PMID 16460510, 11489171, 11319239, 12350224. Note: In Arabidopsis DWF4 encodes a cytochrome P450 monooxygenases described as a steroid 22α hydroxylase [PMID 11489171]. The phenotype of Arabidopsis dwf4 mutant plants, shown to accumulate 22α-hydroxylated precursors, is rescued by feeding of 22α-hydroxylated brassinosteroids to the mutant plants. Similarly, the ectopic overexpression of the DWF4 cDNA [PMID 11489171] increases the levels of 22α-hydroxylated brassinosteroids. Brassinazole, a triazole-type brassinosteroid biosynthesis inhibitor inducing dwarfism in various plant species, was shown to inhibit hydroxylation of brassinosteroids at position C-22 by binding the DWF4 protein. Key notes on the enzyme: Addition of brassinazole to the E.coli-expressed recombinant DWF4 protein induced a type II absorbance shift of the heme Soret band from 416 to 421 nm, indicating that the triazole group of brassinazole directly coordinates with the heme iron of DWF4. The dissociation constant Kd for brassinazole is 1.05 μM [PMID 11319239]. Similarly, the triazole-type fungicide triadimefon was shown to induce a brassinosteroid-deficient phenotype and to bind the DWF4 protein (Kd=2.5 μM) [PMID 12350224]. In both experiments, the recombinant DWF4 proteins was unable to catalyze the conversion of campesterol to its hydroxylated form. The lack of electron-transport system (NADPH-cytochrome P450 reductase, cytochrome b5, NADH- cytochrome b5 reductase) in E.coli was postulated to be the cause of this observation [PMID 12350224, 11319239]. In a recent report, however, the gene was reported to have been expressed in E. coli from which it was partially purified [PMID 16460510]. The recombinant protein was able to catalyze the hydroxylation of a variety of C27, C28 and C29 sterols: cholesterol (C27) was the best substrate, followed by campesterol (C28), while sitosterol (C29) was a poor substrate [PMID 16460510].
12. (22S)-22-hydroxycampesterol + dioxygen + a reduced [NADPH-hemoprotein reductase] => (22S)-22-hydroxy-campest-4-en-3-one + H2O + an oxidized [NADPH-hemoprotein reductase] (EC 1.14.19.79; RXN-4226)
   enzyme: 3β-hydroxysteroid dehydrogenase/Δ5-Δ4-isomerase, encoded by SAX1; evidence: PMID 10377996. Note: The Arabidopsis sax1 mutant was shown to be restored to wild type by exogenous application of 22α-hydroxy-campest-4-en-3-one whereas 22α-hydroxycampesterol failed to rescue the mutant phenotype. The protein encoded by SAX1 is therefore thought to be involved in the conversion of 3β-hydroxyl-Δ5,6 precursors to 3-oxo-Δ4,5 steroids (3β-hydroxysteroid dehydrogenase/Δ5-Δ4-isomerase). It is however important to note that, in plants, the conversion of 3β-hydroxyl-Δ5,6 precursors to 3-oxo-Δ4,5 steroids is thought to require two enzymes (see brassinosteroid biosynthesis I, conversion of campesterol to campest-4-en-3-one). It is therefore possible that the protein encoded by SAX1 may only perform one of these two activities. This enzyme has not yet been purified [PMID 10377996].
   enzyme: 3beta,22alpha-dihydroxysteroid 3-dehydrogenase, encoded by CYP90A1 (AT5G05690); evidence: PMID 8612270
13. H+ + (22S)-22-hydroxy-campest-4-en-3-one + NADPH => (22S)-22-hydroxy-5α-campestan-3-one + NADP+ (EC 1.3.1.22; RXN-4229)
   enzyme: 3-oxo-5α-steroid 4-dehydrogenase, encoded by DET2 (AT2G38050); evidence: PMID 12324600, 10398719. Note: The DET2 [PMID 12324600] enzyme plays a role in brassinosteroid biosynthesis [PMID 10398719].
14. (22S)-22-hydroxy-5α-campestan-3-one + dioxygen + a reduced [NADPH-hemoprotein reductase] => 3-dehydro-6-deoxoteasterone + an oxidized [NADPH-hemoprotein reductase] + H2O (EC 1.14.14.147; RXN-11101)
   enzyme: (22S)-22-hydroxy-5alpha-campestan-3-one C-23 hydroxylase, encoded by CYP90D1 (AT3G13730); evidence: PMID 17138693. Note: CYP90C1 and CYP90D1 were found to be brassinosteroid (BR) C-23 hydroxylases involved in BR biosynthesis. They are functional redundant. Double mutants displayed the characteristic BR-deficient dwarf phenotype which was not seen in neither of the single mutants. CYP90C1 and CYP90D1 were expressed in insect cells, respectively. The recombinant proteins in the microsomal fractions were assayed for substrate specificities and enzyme activities. CYP90C1 and 90D1 exhibited similar enzyme kinetics in the in vitro assays. Both enzymes had much higher activities with substrates 3-epi-6-deoxocathasterone, (22S,24R)-22-hydroxy-5alpha-ergostan-3-one, and (22S,24R)-22-hydroxyergost-4-en-3-one. On the other hand, (22S)-22-hydroxycampesterol and 6-deoxocathasterone were poor substrates. Between the two enzymes, CYP90D1 had lower substrate Kms and higher enzyme efficiencies as measured by Kcat/Km.
   enzyme: (22S)-22-hydroxy-5alpha-campestan-3-one C-23 hydroxylase, encoded by CYP90C1 (AT4G36380); evidence: PMID 17138693, 15703058. Note: Two Arabidopsis mutant lines (null alleles) rot3-1 and rot3-4 could only be rescued by exogenous application of castasterone or brassinolide. Moreover, these lines accumulate two brassinolide intermediates: typhasterol and 6-deoxotyphasterol [PMID 15703058]. It was therefore postulated that the product of this gene is likely to be involved in the conversion of TY to CS and 6-deoxo-TY to 6-deoxo-CS. CYP90C1 and CYP90D1 were later found to be brassinosteroid (BR) C-23 hydroxylases involved in BR biosynthesis [PMID 17138693]. They are functional redundant. Double mutants displayed the characteristic BR-deficient dwarf phenotype which was not seen in neither of the single mutants. CYP90C1 and CYP90D1 were expressed in insect cells, respectively. The recombinant proteins in the microsomal fractions were assayed for substrate specificities and enzyme activities. CYP90C1 and 90D1 exhibited similar enzyme kinetics in the in vitro assays. Both enzymes had much higher activities with substrates 3-epi-6-deoxocathasterone, (22S,24R)-22-hydroxy-5alpha-ergostan-3-one, and (22S,24R)-22-hydroxyergost-4-en-3-one. On the other hand, (22S)-22-hydroxycampesterol and 6-deoxocathasterone were poor substrates. Between the two enzymes, CYP90D1 had lower substrate Kms and higher enzyme efficiencies as measured by Kcat/Km.
   enzyme: 3beta,22alpha-dihydroxysteroid 3-dehydrogenase, encoded by CYP90A1 (AT5G05690); evidence: PMID 8612270
15. (22S)-22-hydroxy-campest-4-en-3-one + a reduced [NADPH-hemoprotein reductase] + dioxygen => (22R,23R)-22,23-dihydroxy-campest-4-en-3-one + an oxidized [NADPH-hemoprotein reductase] + H2O (EC 1.14.14.147; RXN-11530)
   enzyme: (22S)-22-hydroxy-campest-4-en-3-one C-23 hydroxylase, encoded by CYP90D1 (AT3G13730); evidence: PMID 17138693. Note: CYP90C1 and CYP90D1 were found to be brassinosteroid (BR) C-23 hydroxylases involved in BR biosynthesis. They are functional redundant. Double mutants displayed the characteristic BR-deficient dwarf phenotype which was not seen in neither of the single mutants. CYP90C1 and CYP90D1 were expressed in insect cells, respectively. The recombinant proteins in the microsomal fractions were assayed for substrate specificities and enzyme activities. CYP90C1 and 90D1 exhibited similar enzyme kinetics in the in vitro assays. Both enzymes had much higher activities with substrates 3-epi-6-deoxocathasterone, (22S,24R)-22-hydroxy-5alpha-ergostan-3-one, and (22S,24R)-22-hydroxyergost-4-en-3-one. On the other hand, (22S)-22-hydroxycampesterol and 6-deoxocathasterone were poor substrates. Between the two enzymes, CYP90D1 had lower substrate Kms and higher enzyme efficiencies as measured by Kcat/Km.
   enzyme: (22S)-22-hydroxy-campest-4-en-3-one C-23 hydroxylase, encoded by CYP90C1 (AT4G36380); evidence: PMID 17138693, 15703058. Note: Two Arabidopsis mutant lines (null alleles) rot3-1 and rot3-4 could only be rescued by exogenous application of castasterone or brassinolide. Moreover, these lines accumulate two brassinolide intermediates: typhasterol and 6-deoxotyphasterol [PMID 15703058]. It was therefore postulated that the product of this gene is likely to be involved in the conversion of TY to CS and 6-deoxo-TY to 6-deoxo-CS. CYP90C1 and CYP90D1 were later found to be brassinosteroid (BR) C-23 hydroxylases involved in BR biosynthesis [PMID 17138693]. They are functional redundant. Double mutants displayed the characteristic BR-deficient dwarf phenotype which was not seen in neither of the single mutants. CYP90C1 and CYP90D1 were expressed in insect cells, respectively. The recombinant proteins in the microsomal fractions were assayed for substrate specificities and enzyme activities. CYP90C1 and 90D1 exhibited similar enzyme kinetics in the in vitro assays. Both enzymes had much higher activities with substrates 3-epi-6-deoxocathasterone, (22S,24R)-22-hydroxy-5alpha-ergostan-3-one, and (22S,24R)-22-hydroxyergost-4-en-3-one. On the other hand, (22S)-22-hydroxycampesterol and 6-deoxocathasterone were poor substrates. Between the two enzymes, CYP90D1 had lower substrate Kms and higher enzyme efficiencies as measured by Kcat/Km.
   enzyme: 3beta,22alpha-dihydroxysteroid 3-dehydrogenase, encoded by CYP90A1 (AT5G05690); evidence: PMID 8612270
   follows step 12
16. (22R,23R)-22,23-dihydroxy-campest-4-en-3-one + NADPH + H+ => 3-dehydro-6-deoxoteasterone + NADP+ (EC 1.3.1.22; RXN-11534)
   no enzyme is linked to this step in the database
17. 3-dehydro-6-deoxoteasterone + a reduced electron acceptor => 6-deoxotyphasterol + an oxidized electron acceptor (EC 1.1.99; RXN-776)
   no enzyme is linked to this step in the database
   follows step 14, 10
18. a reduced electron acceptor + (22S)-22-hydroxy-5α-campestan-3-one => 3-epi-6-deoxocathasterone + an oxidized electron acceptor (EC 1.1.99; RXN-11532)
   no enzyme is linked to this step in the database
   follows step 13
19. 3-epi-6-deoxocathasterone + a reduced [NADPH-hemoprotein reductase] + dioxygen => 6-deoxotyphasterol + an oxidized [NADPH-hemoprotein reductase] + H2O (EC 1.14.14.147; RXN-11531)
   enzyme: 3-epi-6-deoxocathasterone C-23 hydroxylase, encoded by CYP90D1 (AT3G13730); evidence: PMID 17138693. Note: CYP90C1 and CYP90D1 were found to be brassinosteroid (BR) C-23 hydroxylases involved in BR biosynthesis. They are functional redundant. Double mutants displayed the characteristic BR-deficient dwarf phenotype which was not seen in neither of the single mutants. CYP90C1 and CYP90D1 were expressed in insect cells, respectively. The recombinant proteins in the microsomal fractions were assayed for substrate specificities and enzyme activities. CYP90C1 and 90D1 exhibited similar enzyme kinetics in the in vitro assays. Both enzymes had much higher activities with substrates 3-epi-6-deoxocathasterone, (22S,24R)-22-hydroxy-5alpha-ergostan-3-one, and (22S,24R)-22-hydroxyergost-4-en-3-one. On the other hand, (22S)-22-hydroxycampesterol and 6-deoxocathasterone were poor substrates. Between the two enzymes, CYP90D1 had lower substrate Kms and higher enzyme efficiencies as measured by Kcat/Km.
   enzyme: 3-epi-6-deoxocathasterone C-23 hydroxylase, encoded by CYP90C1 (AT4G36380); evidence: PMID 17138693, 15703058. Note: Two Arabidopsis mutant lines (null alleles) rot3-1 and rot3-4 could only be rescued by exogenous application of castasterone or brassinolide. Moreover, these lines accumulate two brassinolide intermediates: typhasterol and 6-deoxotyphasterol [PMID 15703058]. It was therefore postulated that the product of this gene is likely to be involved in the conversion of TY to CS and 6-deoxo-TY to 6-deoxo-CS. CYP90C1 and CYP90D1 were later found to be brassinosteroid (BR) C-23 hydroxylases involved in BR biosynthesis [PMID 17138693]. They are functional redundant. Double mutants displayed the characteristic BR-deficient dwarf phenotype which was not seen in neither of the single mutants. CYP90C1 and CYP90D1 were expressed in insect cells, respectively. The recombinant proteins in the microsomal fractions were assayed for substrate specificities and enzyme activities. CYP90C1 and 90D1 exhibited similar enzyme kinetics in the in vitro assays. Both enzymes had much higher activities with substrates 3-epi-6-deoxocathasterone, (22S,24R)-22-hydroxy-5alpha-ergostan-3-one, and (22S,24R)-22-hydroxyergost-4-en-3-one. On the other hand, (22S)-22-hydroxycampesterol and 6-deoxocathasterone were poor substrates. Between the two enzymes, CYP90D1 had lower substrate Kms and higher enzyme efficiencies as measured by Kcat/Km.
   enzyme: 3beta,22alpha-dihydroxysteroid 3-dehydrogenase, encoded by CYP90A1 (AT5G05690); evidence: PMID 8612270
20. 6-deoxotyphasterol + dioxygen + a reduced [NADPH-hemoprotein reductase] => 6-deoxocastasterone + H2O + an oxidized [NADPH-hemoprotein reductase] (EC 1.14.14; RXN-777)
   enzyme: 6-deoxotyphasterol C-23 hydroxylase, encoded by CYP90D1 (AT3G13730); evidence: PMID 17138693. Note: CYP90C1 and CYP90D1 were found to be brassinosteroid (BR) C-23 hydroxylases involved in BR biosynthesis. They are functional redundant. Double mutants displayed the characteristic BR-deficient dwarf phenotype which was not seen in neither of the single mutants. CYP90C1 and CYP90D1 were expressed in insect cells, respectively. The recombinant proteins in the microsomal fractions were assayed for substrate specificities and enzyme activities. CYP90C1 and 90D1 exhibited similar enzyme kinetics in the in vitro assays. Both enzymes had much higher activities with substrates 3-epi-6-deoxocathasterone, (22S,24R)-22-hydroxy-5alpha-ergostan-3-one, and (22S,24R)-22-hydroxyergost-4-en-3-one. On the other hand, (22S)-22-hydroxycampesterol and 6-deoxocathasterone were poor substrates. Between the two enzymes, CYP90D1 had lower substrate Kms and higher enzyme efficiencies as measured by Kcat/Km.
   enzyme: 6-deoxotyphasterol C-23 hydroxylase, encoded by CYP90C1 (AT4G36380); evidence: PMID 17138693, 15703058. Note: Two Arabidopsis mutant lines (null alleles) rot3-1 and rot3-4 could only be rescued by exogenous application of castasterone or brassinolide. Moreover, these lines accumulate two brassinolide intermediates: typhasterol and 6-deoxotyphasterol [PMID 15703058]. It was therefore postulated that the product of this gene is likely to be involved in the conversion of TY to CS and 6-deoxo-TY to 6-deoxo-CS. CYP90C1 and CYP90D1 were later found to be brassinosteroid (BR) C-23 hydroxylases involved in BR biosynthesis [PMID 17138693]. They are functional redundant. Double mutants displayed the characteristic BR-deficient dwarf phenotype which was not seen in neither of the single mutants. CYP90C1 and CYP90D1 were expressed in insect cells, respectively. The recombinant proteins in the microsomal fractions were assayed for substrate specificities and enzyme activities. CYP90C1 and 90D1 exhibited similar enzyme kinetics in the in vitro assays. Both enzymes had much higher activities with substrates 3-epi-6-deoxocathasterone, (22S,24R)-22-hydroxy-5alpha-ergostan-3-one, and (22S,24R)-22-hydroxyergost-4-en-3-one. On the other hand, (22S)-22-hydroxycampesterol and 6-deoxocathasterone were poor substrates. Between the two enzymes, CYP90D1 had lower substrate Kms and higher enzyme efficiencies as measured by Kcat/Km.
   follows step 17

Identifier: PWY-6544
Sub-pathways: brassinolide biosynthesis II; brassinolide biosynthesis I
